MNXR144855: Mannose-inositol phosphorylceramide, ceramide-2 (24C) phospholipase C

Reaction: 100 mannosylinositol-1-phosphate + 100 N-tetracosanoyl-(4R)-hydroxysphinganine = mannose-inositol phosphorylceramide, ceramide-2 (24C), yeast-specific + 100 H2O
Not balanced or not checked.
Compounds:
- mannosylinositol-1-phosphate (MNXM61129; chebi:139147), C12H21O14P, charge -2, SMILES O=P([O-])([O-])O[C@@H]1[C@H](O)[C@H](O)[C@@H](O)[C@H](O)[C@H]1OC1O[C@H](CO)[C@@H](O)[C@H](O)[C@@H]1O
- N-tetracosanoyl-(4R)-hydroxysphinganine (MNXM64019; chebi:52979), C42H85NO4, charge 0, SMILES CCCCCCCCCCCCCCCCCCCCCCCC(=O)N[C@@H](CO)[C@H](O)[C@H](O)CCCCCCCCCCCCCC
- mannose-inositol phosphorylceramide, ceramide-2 (24C), yeast-specific (MNXM8860; seedM:cpd15261)
- H2O (WATER; mnx:WATER), H2O, charge 0, SMILES [H]O[H]

The same reaction in each source database:
- ModelSEED rxn13355 (Mannose-inositol phosphorylceramide, ceramide-2 (24C) phospholipase C; MIPC224PLC_SC): H2O + 0.01 mannose-inositol phosphorylceramide, ceramide-2 (24C), yeast-specific = H+ + Ceramide-2 Phytosphingosine:n-C24:0) + mannose-1D-myo-Inositol 1-phosphate
